Ubiquitin with ATP

Organism: Homo sapiens
Cofactors: Adenosine triphosphate

Subunits:
Polyubiquitin-B (UBB, UniProt P0CG47). Ubiquitin: Exists either covalently attached to another protein, or free (unanchored). When covalently bound, it is conjugated to target proteins via an isopeptide bond either as a monomer (monoubiquitin), a polymer linked via different Lys residues of the ubiquitin (polyubiquitin chains) or a linear polymer linked via the initiator Met of the ubiquitin (linear polyubiquitin chains). Polyubiquitin chains, when attached to a target protein, have different functions depending on the Lys residue of the ubiquitin that is linked: Lys-6-linked may be involved in DNA repair; Lys-11-linked is involved in ERAD (endoplasmic reticulum-associated degradation) and in cell-cycle regulation; Lys-29-linked is involved in lysosomal degradation; Lys-33-linked is involved in kinase modification; Lys-48-linked is involved in protein degradation via the proteasome; Lys-63-linked is involved in endocytosis, DNA-damage responses as well as in signaling processes leading to activation of the transcription factor NF-kappa-B. Linear polymer chains formed via attachment by the initiator Met lead to cell signaling. Ubiquitin is usually conjugated to Lys residues of target proteins, however, in rare cases, conjugation to Cys or Ser residues has been observed. When polyubiquitin is free (unanchored-polyubiquitin), it also has distinct roles, such as in activation of protein kinases, and in signaling.
Ubiquitin D (UBD, UniProt O15205). Ubiquitin-like protein modifier which can be covalently attached to target protein and subsequently leads to their degradation by the 26S proteasome, in a NUB1-dependent manner. Probably functions as a survival factor. Conjugation ability activated by UBA6. Promotes the expression of the proteasome subunit beta type-9 (PSMB9/LMP2). Regulates TNF-alpha-induced and LPS-mediated activation of the central mediator of innate immunity NF-kappa-B by promoting TNF-alpha-mediated proteasomal degradation of ubiquitinated-I-kappa-B-alpha. Required for TNF-alpha-induced p65 nuclear translocation in renal tubular epithelial cells (RTECs). May be involved in dendritic cell (DC) maturation, the process by which immature dendritic cells differentiate into fully competent antigen-presenting cells that initiate T-cell responses. Mediates mitotic non-disjunction and chromosome instability, in long-term in vitro culture and cancers, by abbreviating mitotic phase and impairing the kinetochore localization of MAD2L1 during the prometaphase stage of the cell cycle. May be involved in the formation of aggresomes when proteasome is saturated or impaired. Mediates apoptosis in a caspase-dependent manner, especially in renal epithelium and tubular cells during renal diseases such as polycystic kidney disease and Human immunodeficiency virus (HIV)-associated nephropathy (HIVAN).
Polyubiquitin-C (UBC, UniProt P0CG48)

Reactions it takes part in:
Ubiquitin with ATP => Adenosine monophosphate

Regulation:
Ubiquitin with ATP activates (+) [Ubiquitin-like modifier-activating enzyme 1 (E1):Ubiquitin Complex]